# cell division protein DivIC
KEGG ortholog K13052
Symbol: divIC, divA

Functional classification:
* KEGG Orthology (KO) > Brite Hierarchies > Protein families: genetic information processing > Chromosome and associated proteins
* Chromosome and associated proteins > Prokaryotic type > Chromosome partitioning proteins > Divisome proteins

Genes in model organisms:
* Bacillus subtilis subsp. subtilis 168: divIC

Cross-references:
* COG: COG2919

References:
* Levin PA and Losick R. Characterization of a cell division gene from Bacillus subtilis that is required for vegetative and sporulation septum formation. J Bacteriol 176:1451-9 (1994) PMID:8113187
